L-leucine biosynthesis in Polynucleobacter asymbioticus (strain DSM 18221 / CIP 109841 / QLW-P1DMWA-1) (Polynucleobacter necessarius subsp. asymbioticus)

Class: Amino-acid biosynthesis

Sub-pathway: L-leucine from 3-methyl-2-oxobutanoate
Step 1 of 4: 2-isopropylmalate synthase, gene leuA (Pnuc_1058), UniProt A4SXR0, EC 2.3.3.13
  3-methyl-2-oxobutanoate + acetyl-CoA + H2O = (2S)-2-isopropylmalate + CoA + H(+) [RHEA:21524]
  Cofactors: Mn(2+)
  Location: Cytoplasm
  Function: Catalyzes the condensation of the acetyl group of acetyl-CoA with 3-methyl-2-oxobutanoate (2-ketoisovalerate) to form 3-carboxy-3-hydroxy-4-methylpentanoate (2-isopropylmalate).
  Evidence for the pathway: by sequence model
Step 2 of 4: 3-isopropylmalate dehydratase large subunit, gene leuC (Pnuc_0764), UniProt A4SWW8, EC 4.2.1.33
  (2R,3S)-3-isopropylmalate = (2S)-2-isopropylmalate [RHEA:32287]
  Cofactors: [4Fe-4S] cluster
  Evidence for the pathway: by sequence model
Step 2 of 4: 3-isopropylmalate dehydratase small subunit, gene leuD (Pnuc_0766), UniProt A4SWX0, EC 4.2.1.33
  (2R,3S)-3-isopropylmalate = (2S)-2-isopropylmalate [RHEA:32287]
  Evidence for the pathway: by sequence model
